MNXR142744: DM C80mclPHA

Reaction: C8:0-Medium-chain length Polyhydroxyalkanoate. [side 1] = C8:0-Medium-chain length Polyhydroxyalkanoate. [side 2]
Mass and charge balanced. Transport between compartments.
Compounds:
- C8:0-Medium-chain length Polyhydroxyalkanoate. (MNXM6201; biggM:C80mclPHA)

The same reaction in each source database:
- BiGG DM_C80mclPHA_c (DM C80mclPHA): C8:0-Medium-chain length Polyhydroxyalkanoate. [model boundary] = C8:0-Medium-chain length Polyhydroxyalkanoate. [cytosol]
